An enzyme

[Reaction]
- [GlcNAc-(1->4)-Mur2Ac(oyl-L-Ala-gamma-D-Glu-L-Lys-D-Ala-D-Ala)]n-diphosphoundecaprenol + GlcNAc-(1->4)-Mur2Ac(oyl-L-Ala-gamma-D-Glu-L-Lys-D-Ala-D-Ala)-diphosphoundecaprenol = [GlcNAc-(1->4)-Mur2Ac(oyl-L-Ala-gamma-D-Glu-L-Lys-D-Ala-D-Ala)]n+1-diphosphoundecaprenol + undecaprenyl diphosphate

[Reactions in KEGG]
- Undecaprenyl-diphospho-N-acetylmuramoyl-(N-acetylglucosamine)-L-alanyl-D-glutamyl-meso-2,6-diaminopimeloyl-D-alanyl-D-alanine + [GlcNAc-(1->4)-Mur2Ac(oyl-L-Ala-g-D-Glu-A2pm-D-Ala-D-Ala)]n-diphosphoundecaprenol <=> di-trans,poly-cis-Undecaprenyl diphosphate + [GlcNAc-(1->4)-Mur2Ac(oyl-L-Ala-g-D-Glu-A2pm-D-Ala-D-Ala)]n-diphosphoundecaprenol (R04519)
- G10555 + G10557(n) <=> di-trans,poly-cis-Undecaprenyl diphosphate + G10557(n+1) (R06177)
- Undecaprenyl-diphospho-N-acetylmuramoyl-(N-acetylglucosamine)-L-alanyl-gamma-D-glutamyl-L-lysyl-D-alanyl-D-alanine + [GlcNAc-(1->4)-Mur2Ac(oyl-L-Ala-g-D-Glu-L-Lys-D-Ala-D-Ala)]n-diphosphoundecaprenol <=> di-trans,poly-cis-Undecaprenyl diphosphate + [GlcNAc-(1->4)-Mur2Ac(oyl-L-Ala-g-D-Glu-L-Lys-D-Ala-D-Ala)]n-diphosphoundecaprenol (R06178)
- G10553 + G10554(n) <=> di-trans,poly-cis-Undecaprenyl diphosphate + G10554(n+1) (R06179)

[Substrates]
- [GlcNAc-(1->4)-Mur2Ac(oyl-L-Ala-gamma-D-Glu-L-Lys-D-Ala-D-Ala)]n-diphosphoundecaprenol; GlcNAc-(1->4)-Mur2Ac(oyl-L-Ala-gamma-D-Glu-L-Lys-D-Ala-D-Ala)-diphosphoundecaprenol

[Products]
- [GlcNAc-(1->4)-Mur2Ac(oyl-L-Ala-gamma-D-Glu-L-Lys-D-Ala-D-Ala)]n+1-diphosphoundecaprenol; undecaprenyl diphosphate

[Pathways]
- Peptidoglycan biosynthesis (map00550)

The enzyme described above: peptidoglycan glycosyltransferase
EC 2.4.99.28
Class: Transferases > Glycosyltransferases > Transferring other glycosyl groups
Systematic name: [poly-N-acetyl-D-glucosaminyl-(1->4)-(N-acetyl-D-muramoylpentapeptide)]-diphosphoundecaprenol:[N-acetyl-D-glucosaminyl-(1->4)-N-acetyl-D-muramoylpentapeptide]-diphosphoundecaprenol disaccharidetransferase
Also called: PG-II; bactoprenyldiphospho-N-acetylmuramoyl-(N-acetyl-D-glucosaminyl)-pentapeptide:peptidoglycan N-acetylmuramoyl-N-acetyl-D-glucosaminyltransferase; penicillin binding protein (3 or 1B); peptidoglycan transglycosylase; undecaprenyldiphospho-(N-acetyl-D-glucosaminyl-(1->4)-N-acetyl-D-muramoylpentapeptide):undecaprenyldiphospho-(N-acetyl-D-glucosaminyl-(1->4)-N-acetyl-D-muramoylpentapeptide) disaccharidetransferase

[Comment]
- The enzyme also works when the lysine residue is replaced by meso-2,6-diaminoheptanedioate (meso-2,6-diaminopimelate, A2pm) combined with adjacent residues through its L-centre, as it is in Gram-negative and some Gram-positive organisms. The undecaprenol involved is ditrans,octacis-undecaprenol (for definitions, click here). Involved in the synthesis of cell-wall peptidoglycan.

[Orthologs]
- penicillin-binding protein 1C (pbpC, K05367): E. coli pbpC
- peptidoglycan glycosyltransferase (ftsW, spoVE, K03588): E. coli ftsW
- penicillin-binding protein 2A (pbp2A, K12555)
- penicillin-binding protein 1A (mrcA, K05366): E. coli mrcA
- penicillin-binding protein 2D (pbpG, K21464)
- monofunctional glycosyltransferase (sgtA, K12551)
- penicillin-binding protein 4 (pbpD, K18770)
- monofunctional glycosyltransferase (sgtB, K04478)
- penicillin-binding protein 1B (mrcB, K05365): E. coli mrcB
- peptidoglycan glycosyltransferase (mtgA, K03814): E. coli mtgA
- peptidoglycan glycosyltransferase (rodA, mrdB, K05837): E. coli mrdB

[History]
- EC 2.4.99.28 created 1984 as EC 2.4.1.129, modified 2002, transferred 2023 to EC 2.4.99.28

[References]
- Taku A et al. Purification of the peptidoglycan transglycosylase of Bacillus megaterium. J Biol Chem 257:5018-22 (1982) PMID:6802846
- Goffin C and Ghuysen JM. Multimodular penicillin-binding proteins: an enigmatic family of orthologs and paralogs. Microbiol Mol Biol Rev 62:1079-93 (1998) PMID:9841666
- van Heijenoort  J. Formation of the glycan chains in the synthesis of bacterial peptidoglycan. Glycobiology 11:25R-36R (2001) PMID:11320055
